Phosphatidylinositol 3-kinase complex class IA, p110beta/p55gamma
Organism: Homo sapiens
Complex Portal accession: CPX-5977
Assembly: Heterodimer

Uses PI(4,5)P2 as a substrate to generate the product PI(3,4,5)P3 which initiates major signaling pathways downstream. Performs a central role in cellular signaling, mediating responses to growth factors and extracellular stimuli. This variant is found to be ubiquitously expressed in human cells.

Properties: PI3Ks are divided into 3 classes based on sequence homology between catalytic subunits and substrate specificity. The class I PI3Ks are further subdivided into two subclasses based on their regulatory subunits, with class IA consisting of three catalytic subunits (p110alpha (PIK3CA), beta(PIK3CB), and delta(PIK3CD)) which associate as obligate heterodimers with one of five different regulatory subunits (p85alpha (PIK3R1), p55alpha(PIK3R1), p50alpha(PIK3R1), p85beta(PIK3R2), and p55gamma(PIK3R3)) collectively referred to as p85, while the class IB consists of a single catalytic subunit, p110gamma (PIK3CG), that can associate with either of two regulatory subunits, p87 (PIK3R6) and p101(PIK3R5). The regulatory subunit maintains the catalytic subunit in an inactive state. Once RTKs are activated, the regulatory subunit binds phosphorylated sites on these receptors via its SH2 domain, leading to activation of the catalytic subunit.

Gene Ontology: phosphatidylinositol 3-kinase complex, class IA (GO:0005943); 1-phosphatidylinositol-4-phosphate 3-kinase activity (GO:0035005)

Components:
- PIK3CB (Phosphatidylinositol 4,5-bisphosphate 3-kinase catalytic subunit beta isoform, UniProt P42338), 1 copy
- PIK3R3 (Phosphatidylinositol 3-kinase regulatory subunit gamma, UniProt Q92569), 1 copy

EC: 2.7.1.153
Rhea reactions: RHEA:21292
hu.MAP: huMAP3_05061.1
Evidence: biological system reconstruction evidence based on inference from background scientific knowledge used in manual assertion (ECO:0005547)
References: PMID 26140278, PMID 20379207, PMID 24587488